MNXR205012: reaction in the MetaNetX namespace

Reaction: ADP-L-glycero-D-manno-heptose (MNXM1108521) + alpha-Kdo-(2->4)-alpha-Kdo-(2->6)-lipid A (E. coli) (MNXM730505) = 3 H(+) (MNXM1) + L-alpha-D-Hep-(1->5)-[alpha-Kdo-(2->4)]-alpha-Kdo-(2->6)-lipid A (E. coli) (MNXM2680) + ADP (MNXM40333)
Mass and charge balanced.

The same reaction in each source database:
- VMH HEPT1: ADP-L-glycero-D-manno-heptose + KDO(2)-lipid (A) => h + ADP + heptosyl-kdo2-lipidA
